MNXR130744: subtilisin

Reaction: NH2-NIDIS-OH + Ac-LVSAD = Ac-LVSADNIDIS + H2O
Not balanced or not checked.
Compounds:
- NH2-NIDIS-OH (MNXM163522; sabiorkM:26902)
- Ac-LVSAD (MNXM166844; sabiorkM:26901)
- Ac-LVSADNIDIS (MNXM166845; sabiorkM:26903)
- H2O (WATER; mnx:WATER), H2O, charge 0, SMILES [H]O[H]
EC numbers: 3.4.21.62 (subtilisin)

The same reaction in each source database:
- SABIO-RK 11730: H2O + Ac-LVSADNIDIS = Ac-LVSAD + NH2-NIDIS-OH
